MNXR97234: Dehydrodolichol reductase (CHO)

Reaction: Dehydrodolichol + NADPH = NADP(+) + Dolichol
Not balanced or not checked.
Compounds:
- Dehydrodolichol (MNXM164727; biggM:dedol)
- NADPH (MNXM738702; chebi:57783), C21H26N7O17P3, charge -4, SMILES NC(=O)C1=CN([C@@H]2O[C@H](COP(=O)([O-])OP(=O)([O-])OC[C@H]3O[C@@H](N4C=NC5=C4N=CN=C5N)[C@H](OP(=O)([O-])[O-])[C@@H]3O)[C@@H](O)[C@H]2O)C=CC1
- NADP(+) (MNXM5; chebi:58349), C21H25N7O17P3, charge -3, SMILES NC(=O)C1=CC=C[N+]([C@@H]2O[C@H](COP(=O)([O-])OP(=O)([O-])OC[C@H]3O[C@@H](N4C=NC5=C4N=CN=C5N)[C@H](OP(=O)([O-])[O-])[C@@H]3O)[C@@H](O)[C@H]2O)=C1
- Dolichol (MNXM737450; biggM:dolichol)

The same reaction in each source database:
- BiGG DEDOLR (Dehydrodolichol reductase (CHO)): Nicotinamide adenine dinucleotide phosphate + Dolichol C15H28O = H+ + Nicotinamide adenine dinucleotide phosphate - reduced + Dehydrodolichol
